Organism: Saccharomyces cerevisiae S288C
Assembly: Heterotrimer

Components:
RFA1 (Replication factor A protein 1, UniProt P22336), 1 copy
RFA2 (Replication factor A protein 2, UniProt P26754), 1 copy
RFA3 (Replication factor A protein 3, UniProt P26755), 1 copy

PDB structures: 6I52
EMDB maps: EMD-4410
Evidence: physical interaction evidence used in manual assertion (ECO:0000353); intact:EBI-15875540
References: PMID 30575763, PMID 15102447, PMID 9242902

Complex: Replication protein A complex
Complex Portal accession: CPX-21

Single-stranded DNA binding protein complex involved in all processes that involve single-stranded (ss)DNA by binding to and protecting exposed ssDNA from nucleases. Forms a physical platform to recruit other factors to the DNA including those involved in DNA damage signaling, DNA repair, and DNA replication. RPA protects against inappropriate telomere recombination, and upon telomere uncapping, prevents cell proliferation by a checkpoint-independent pathway. RPA prevents degradation of ssDNA and prevents formation of secondary structures.

Properties: RPA can associate with ssDNA in different modalities; a low affinity mode which binds 8–12 nucleotides (nts) and a high-affinity compact mode involving four major DBDs from RFA1 and RFA2 that bends a 28 nts ssDNA tract into a horse-shoe shaped configuration. RFA33 is thought to provide a structural role within the complex. Multiple RPAs may assemble on ssDNA and form higher order assemblies that modulate its function.

Gene Ontology: telomere maintenance (GO:0000723); DNA replication factor A complex (GO:0005662); single-stranded DNA binding (GO:0003697); DNA replication (GO:0006260); DNA repair (GO:0006281); mitotic recombination (GO:0006312)